A KEGG ortholog group

The ortholog described above: cilia- and flagella-associated protein 20
KEGG ortholog K25470
Symbol: CFAP20

Genes in model organisms:
- Homo sapiens (human): CFAP20
- Drosophila melanogaster (fruit fly): CG17118, Bug22
- Caenorhabditis elegans (nematode): cfap-20
- Arabidopsis thaliana (thale cress): BUG22
- Rattus norvegicus (rat): Cfap20
- Oryza sativa japonica (Japanese rice): 4347539
